Pathway: glycogen degradation
Organism: Escherichia coli O127:H6 (strain E2348/69 / EPEC)

Class: Glycan degradation

Member: Glycogen debranching enzyme, gene glgX (E2348C_3677), UniProt B7UKY8, EC 3.2.1.196
  Hydrolysis of (1->6)-alpha-D-glucosidic linkages to branches with degrees of polymerization of three or four glucose residues in limit dextrin.
  Evidence for the pathway: by sequence model
